A KEGG ortholog group

## Functional classification
  KEGG Orthology (KO) > Brite Hierarchies > Protein families: metabolism > Peptidases and inhibitors
  Enzymes > 3. Hydrolases > 3.4  Acting on peptide bonds (peptidases) > 3.4.24  Metalloendopeptidases > 3.4.24.55  pitrilysin
  Peptidases and inhibitors > Metallo peptidases > Family M16: pitrilysin family

This ortholog is protease III.
KEGG ortholog K01407
Symbol: ptrA
EC: 3.4.24.55

## Genes in model organisms
  Escherichia coli K-12 MG1655: ptrA

## Cross-references
  COG: COG1025

## References
  Finch PW et al. Complete nucleotide sequence of the Escherichia coli ptr gene encoding protease III. Nucleic Acids Res 14:7695-703 (1986) PMID:3534791
  Baneyx F and Georgiou G. Construction and characterization of Escherichia coli strains deficient in multiple secreted proteases: protease III degrades high-molecular-weight substrates in vivo. J Bacteriol 173:2696-703 (1991) PMID:2013581
